ROS-Influenced Regulatory Cross-Talk With Wnt Signaling Pathway During Perinatal Development
ROS-Influenced Regulatory Cross-Talk With Wnt Signaling Pathway During Perinatal Development. Sharmistha Chatterjee, et al. Front Mol Biosci. 2022;9:889719. PMC9061994, F3

Schematic diagram of the Wnt signalling pathway in the inactive (left) and the active (right) states.

Automatic matches of the figure's words to Homo sapiens gene names (unchecked): AIMP2, ANGPT1, ANGPT2, ANGPT4, AREG, BDNF, CSF1, EFNA1, EFNA2, EFNA3, EFNA4, EFNA5, EGF, EREG, FGF1, FGF10, FGF16, FGF17, FGF18, FGF19, FGF2, FGF20, FGF21, FGF22, FGF23, FGF3, FGF4, FGF5, FGF6, FGF7, FGF8, FGF9, FLT3LG, HGF, IGF1, IGF2, INS, KITLG, NGF, NTF3, NTF4, PDGFA, PDGFB, PDGFC, PDGFD, PGF, TGFA, VEGFA, VEGFB, VEGFC, VEGFD, SMAD1, SMAD4, SMAD5, SMAD6, SMAD7, SMAD9, SMAD2, SMAD3, JAK1, JAK2, JAK3, TYK2, HRAS, MAPK8, MAPK9, MAPK10, MAPK1, MAPK3, MAPK11, MAPK12, MAPK13, MAPK14, CRK, GRAP2, AHSA1, POLDIP2
